Enzyme: Transferred to 1.14.14.84
EC 1.14.13.151
Class: Oxidoreductases > Acting on paired donors, with incorporation or reduction of molecular oxygen > With NADH or NADPH as one donor, and incorporation of one atom of oxygen into the other donor

## Comment
Transferred entry: linalool 8-monooxygenase. Now EC 1.14.14.84, linalool 8-monooxygenase

## History
EC 1.14.13.151 created 1989 as EC 1.14.99.28, transferred 2012 to EC 1.14.13.151, deleted 2018
